The canonical retinoid cycle in rods (twilight vision)

Organism: Homo sapiens
Source: Reactome R-HSA-2453902; GO: retinoid metabolic process (GO:0001523)

The retinoid cycle (also referred to as the visual cycle) is the process by which the visual chromophore 11-cis-retinal (11cRAL) is released from light-activated opsins in the form all-trans-retinal and isomerized back to its 11-cis isomer ready for another photoisomerization reaction. This process involves oxidation, reduction and isomerization reactions and take place in the retinal pigment epithelium (RPE) and photoreceptor segments of the eye (von Lintig 2012, Blomhoff & Blomhoff 2006, von Lintig et al. 2010, D'Ambrosio et al. 2011). This section describes the retinoid cycle in rods during dark/twilight conditions.
Evidence (PubMed): 21350678, 16688755, 20188572, 22074927

Part of: Visual phototransduction

Steps, following the curated links (steps without a link are placed after those that make their inputs):

1. NRPE is a substrate for ABCA4
Equation: NRPE [photoreceptor outer segment membrane] + H2O [cytosol] + ATP [cytosol] -> ADP [cytosol] + Pi [cytosol] + NRPE [cytosol]
Enzyme or catalyst: ABCA4 [photoreceptor disc membrane], retinol transmembrane transporter activity
Bovine studies (Beharry et al. 2004) have indicated NRPE to be the preferred substrate for ABCA4 (ABCR, rim protein, RmP) (Azarian et al. 1998), which acts as an inward-directed retinoid flippase and facilitates the transfer of NRPE to the cytoplasmic side of the disc membrane. This transfer is essential to avoid build up of potentially toxic retinoid intermediates which are implicated in many retinal degenerative diseases (see review Tsybovsky et al. 2010). Defective ABCA4 cannot perform this function leading to impaired vision and blindness disorders such as Stargardt disease (MIM:248200).
Where:
  NRPE = N-retinylidenephosphatidylethanolamine
Evidence (PubMed): 15471866, 20711710, 9703434
Follows, from another pathway: atRAL can spontaneously react with PE to form NRPE (in Biosynthesis of A2E, implicated in retinal degradation)
Next: step 2

2. NRPE dissociates to atRAL and PE
Equation: NRPE [cytosol] -> atRAL [cytosol] + PE [photoreceptor disc membrane]
Once NRPE is "flipped" to the cytoplasmic side of disc membranes by the ABC transporter ABCA4, it can dissociate to all-trans-retinal (atRAL) and phosphatidylethanolamine (PE). atRAL is thus released to re-enter the retinoid cycle to reform the visual chromophore 11-cis-retinal (11cRAL) (Tsybovsky et al. 2010).
Where:
  atRAL = all-trans-retinal
  PE = phosphatidylethanolamine zwitterion
Evidence (PubMed): 20711710
Next: step 5
Leads on, in another pathway, to: atRAL can spontaneously react with PE to form NRPE (in Biosynthesis of A2E, implicated in retinal degradation); atRAL is reduced to atROL (in The retinoid cycle in cones (daylight vision))

3. ABCA4 mediates atRAL transport
Equation: atRAL [photoreceptor disc membrane] + H2O [cytosol] + ATP [cytosol] -> atRAL [cytosol] + ADP [cytosol] + Pi [cytosol]
Enzyme or catalyst: ABCA4 [photoreceptor disc membrane], retinol transmembrane transporter activity
Rhodopsin (RHO) is localised to both the disc membrane and the plasma membrane of rod outer segments (ROS). All-trans-retinal (atRAL) released from rhodopsin during the bleaching process, needs to translocate to the cytosol for reduction to all-trans-retinol (atROL) via all-trans-retinol dehydrogenases. Although atRAL can diffuse through membranes unaided, there exists an ABC transporter on disc membranes which may facilitate the transport of excess atRAL. Retinal-specific ATP-binding cassette transporter (ABCA4, ABCR) is the only ABC transporter which mediates the transport of retinoids (Biswas & Biswas 2000). Studies using bovine ABCA4 demonstrates atRAL transport (Sun et al. 1999). Human ABCR was found to be identical to the ABC transporter linked to Stargardt's disease type 1 (STGD1, MIM:248200), a cause of macular degeneration in childhood (Nasonkin et al. 1998).
Evidence (PubMed): 11123914, 9490294, 10075733
Follows, from another pathway: p-MII:SAG dissociates to p-RHO and SAG (in Inactivation, recovery and regulation of the phototransduction cascade)
Next: step 6, step 5

4. atRAL(membrane) diffuses to atRAL(cytosol)
Equation: atRAL [photoreceptor disc membrane] -> atRAL [cytosol]
The majority of all-trans-retinal (atRAL) simply diffuses across membranes into the cytosol. Experiments performed with mice rods demonstrate that atRAL diffusion is independent of assisted transport by ABCA4 (Mata et al. 2000, Blakeley et al. 2011).
Evidence (PubMed): 21398289, 10852960
Follows, from another pathway: p-MII:SAG dissociates to p-RHO and SAG (in Inactivation, recovery and regulation of the phototransduction cascade)
Next: step 6, step 5

5. RDH12 reduces atRAL to atROL
Equation: NADPH + atRAL + H+ -> atROL + NADP+
Takes place in: cytosol
Enzyme or catalyst: RDH12 [photoreceptor inner segment membrane], all-trans-retinol dehydrogenase (NADP+) activity (EC 1.1.1.300)
The reversible, NADP(H)-dependent reduction of all-trans-retinal (atRAL) to all-trans-retinol (atROL) occurs in both rod and cone photoreceptor cells where multiple retinol dehydrogenases (RHDs) are located. RHDs belong to the short-chain dehydrogenase/reductase (SDR) superfamily. RDH12 (located in photoreceptor inner segments) is partially responsible, together with other RDHs, for mediating this reaction (Belyaeva et al. 2005).
Where:
  atROL = all-trans-retinol
Evidence (PubMed): 15865448
Next: step 7
Leads on, in another pathway, to: RBP3 regulates atROL taken up by Muller cells (in The retinoid cycle in cones (daylight vision))

6. RDH8 reduces atRAL to atROL
Equation: NADPH + atRAL + H+ -> atROL + NADP+
Takes place in: cytosol
Enzyme or catalyst: RDH8-like proteins [photoreceptor outer segment membrane], all-trans-retinol dehydrogenase (NADP+) activity (EC 1.1.1.300)
The reversible, NADP(H)-dependent reduction of all-trans-retinal (atRAL) to all-trans-retinol (atROL) occurs in both rod and cone photoreceptor cells where multiple retinol dehydrogenases (RHDs) are located. RHDs belong to the short-chain dehydrogenase/reductase (SDR) superfamily. RDH8 (located in photoreceptor outer segments) is partially responsible, together with other RDHs, for mediating this reaction. The activity for human RDH8 is inferred from a bovine experiment (Rattner et al. 2000).
Where:
  RDH8-like proteins = any of RDH8, HSD17B1
Evidence (PubMed): 10753906
Next: step 7
Leads on, in another pathway, to: RBP3 regulates atROL taken up by Muller cells (in The retinoid cycle in cones (daylight vision))

7. RBP3 regulates the transport of atROL from ROS to RPE
Equation: atROL -> atROL
Takes place in: cytosol
Enzyme or catalyst: RBP3 [extracellular region], retinoid binding
Although interphotoreceptor retinoid-binding protein (RBP3, IRBP) (Fong & Bridges 1988, Fong et al. 1990) is not required to move all-trans-retinol (atROL) from photoreceptor cells to the retinal pigment epithelium (RPE), it may function to regulate retinoid trafficking and possibly protect retinoids from biochemical damage. RBP3 is secreted by photoreceptor cells into the interphotoreceptor matrix (IPM), where, being a larger protein (135kDa) than the IPM space, becomes trapped (see mini-review Gonzalez-Fernandez & Ghosh 2008). It is through this space that retinoids move between the RPE and photoreceptor outer segments during the retinoid cycle. Once atROL enters the RPE, it binds with RBP1.
Evidence (PubMed): 17222825, 3170584, 2303470
Next: step 10

8. TTR:RBP:atROL binds to STRA6 receptor
Equation: TTR:RBP4:atROL [extracellular region] + STRA6 [plasma membrane] -> TTR:RBP4:atROL:STRA6 [plasma membrane]
All-trans-retinol (atROL) circulates in the bloodstream in complex with transthyretin (TTR) and retinol- binding protein 4 (RBP4). The receptor Stimulated by retinoic acid gene 6 protein homologue (STRA6) acts as a high-affinity cell-surface receptor for the complex (Berry et al. 2012), removing atROL and transporting it into tissues expressing STRA6, including the eyes (Kawaguchi et al. 2007).
Where:
  TTR:RBP4:atROL = complex of RBP4:atROL, TTR tetramer
  RBP4:atROL = complex of RBP4(19-201), atROL
  TTR tetramer = complex of 4 TTR
  TTR:RBP4:atROL:STRA6 = complex of TTR:RBP4:atROL, STRA6
Evidence (PubMed): 22665496, 17255476
Next: step 9

9. STRA6 transports atROL from extracellular region to cytosol
Equation: TTR:RBP4:atROL:STRA6 [plasma membrane] -> TTR:RBP4:STRA6 [plasma membrane] + atROL [cytosol]
Stimulated by retinoic acid gene 6 protein homologue (STRA6) acts as a high-affinity cell-surface receptor for the TTR:RBP4:atROL complex (Berry et al. 2012). Once bound, STRA6 removes atROL and transports it into cells expressing STRA6 receptors, including eye (Kawaguchi et al. 2007). Defects in STRA6 cause microphthalmia syndromic type 9 (MCOPS9, Matthew-Wood syndrome or Spear syndrome; MIM:601186) (Chassaing et al. 2009). The uptake of atROL is driven by the conversion of atROL to retinyl ester (RE) by LRAT (Kawaguchi et al. 2011).
Where:
  TTR:RBP4:STRA6 = complex of RBP4(19-201), STRA6, TTR tetramer
Evidence (PubMed): 21774515, 22665496, 19309693, 17255476
Next: step 10
Leads on, in another pathway, to: Multiple RDHs convert atROL into atRAL (in RA biosynthesis pathway); ADH1A,1C,4 oxidise atROL to atRAL in vitro (in RA biosynthesis pathway)

10. atROL binds RBP1 to form RBP1:atROL
Equation: RBP1 + atROL -> RBP1:atROL
Takes place in: cytosol
Once all-trans-retinol (atROL) enters the retinal pigment epithelium (RPE) and before esterification takes place, atROL binds to cellular retinol-binding protein 1 (RBP1) (Folli et al. 2001). The resultant complex (RBP1:atROL) serves as a substrate for lecithin retinol acyltransferase (LRAT), the main enzyme responsible for the esterification of atROL.
Where:
  RBP1:atROL = complex of RBP1, atROL
Evidence (PubMed): 11274389
Next: step 11

11. LRAT esterifies all-trans-retinol in RPE
Equation: RCOO- [plasma membrane] + RBP1:atROL [cytosol] -> RBP1 [cytosol] + atRE [lipid droplet]
Enzyme or catalyst: LRAT [endoplasmic reticulum membrane], O-palmitoyltransferase activity (EC 2.3.1)
Lecithin retinol acyltransferase (LRAT) mediates the esterification of all-trans-retinol (atROL) to form all-trans-retinyl esters (atREs). atREs are stored in lipid droplet form called retinosomes (Imanishi et al. 2004). Cellular retinol-binding protein 1 (RBP1) is an effective donor of atROL for LRAT (Ruiz et al. 1999). LRAT is an important enzyme required for the clearance of atROL as it drives the uptake of atROL from the bloodstream through the receptor STRA6 (Kawaguchi et al. 2011) and clearance of atROL from rod outer segments (ROS). In addition, the esterified form of atROL serves as substrate for RPE65.
Where:
  RCOO- = fatty acid anion
  atRE = all-trans-retinyl ester
Evidence (PubMed): 9920938, 15314061, 21774515
Next: step 12

12. RPE65 isomero-hydrolyses atREs to 11cROL
Equation: H2O [cytosol] + atRE [lipid droplet] -> RCOO- [lipid droplet] + H+ [cytosol] + 11cROL [cytosol]
Enzyme or catalyst: RPE65 {N-palmitoyl-L-cysteine at 112} [plasma membrane], all-trans-retinyl-palmitate hydrolase, 11-cis retinol forming activity (EC 3.1.1.64)
Positive regulators: MYO7A [cytosol]
All-trans-retinol esters (atREs) serve as substrates for retinoid isomerohydrolase (RPE65), located in retinal pigment epithelium (RPE) cells. RPE65 hydrolyses atREs to 11-cis-retinol (11cROL), thus performing an isomerase activity as well as hydrolysis. RPE65 is membrane-bound, this being dependent on the palmitylation of the residue Cys-112 (Takahashi et al. 2009). RPE65 normally undergoes a light-dependent translocation to become more concentrated in the central region of RPE cells. This translocation requires Unconventional myosin-VIIa (MYO7A or USH1B) (Lopes et al. 2011).
Where:
  11cROL = 11-cis-retinol
Evidence (PubMed): 21493626, 19049981
Next: step 13

13. 11cROL binds to RLBP1 to form RLBP1:11cROL
Equation: RLBP1 + 11cROL -> RLBP1:11cROL
Takes place in: cytosol
Cellular retinaldehyde-binding protein (RLBP1, CRALBP) (Intres et al. 1994) is abundant in retinal pigment epithelium (RPE) and Muller cells of the retina where it plays a role in sequestering 11-cis retinoids produced during the retinoid cycle. The natural ligands are 11-cis-retinol (11cROL) and 11-cis-retinal (11cRAL) (Crabb et al. 1998).
Where:
  RLBP1:11cROL = complex of RLBP1, 11cROL
Evidence (PubMed): 7929238, 9541407
Next: step 15, step 14

14. RDH10,11 oxidise 11cROL to 11cRAL
Equation: RLBP1:11cROL + NADP+ -> NADPH + RLBP1:11cRAL + H+
Takes place in: cytosol
Enzyme or catalyst: RDH10,11 [endoplasmic reticulum membrane], all-trans-retinol dehydrogenase (NADP+) activity (EC 1.1.1.300)
Using NADP+ as cofactor, several members of the short-chain dehydrogenases/reductases (SDR) family can (reversibly) catalyse the oxidation of 11-cis-retinol (11cROL) to 11-cis-retinal (11cRAL) in retinal pigment epithelium (RPE) cells. Retinol dehydrogenases 10 and 11 (RDH10 and 11) are two such members utilizing the cofactor NADP+ (Wu et al. 2002, Kedishvili et al. 2002 respectively). Cellular retinaldehyde-binding protein (RLBP1), the protein bound to 11cRAL in RPE, is not present in photoreceptor cells.
Where:
  RLBP1:11cRAL = complex of 11cRAL, RLBP1
  11cRAL = 11-cis-retinal
  RDH10,11 = any of RDH10, RDH11
Evidence (PubMed): 12407145, 12036956
Next: step 16

15. RDH5 oxidises 11cROL to 11cRAL
Equation: RLBP1:11cROL + NAD -> NADH + RLBP1:11cRAL + H+
Takes place in: cytosol
Enzyme or catalyst: RDH5(1-318)-like Proteins [endoplasmic reticulum membrane], all-trans-retinol dehydrogenase (NAD+) activity (EC 1.1.1.105)
Another member of the short-chain dehydrogenases/reductases (SDR) family, RDH5, can (reversibly) catalyse the oxidation of 11-cis-retinol (11cROL) to 11-cis-retinal (11cRAL) in retinal pigment epithelium (RPE) cells using NAD+ as cofactor (Simon et al. 1996, Gonzalez-Fernandez et al. 1999). Cellular retinaldehyde-binding protein (RLBP1), the protein bound to 11cRAL in RPE, is not present in photoreceptor cells.
Where:
  RDH5(1-318)-like Proteins = any of RDH5, RDH16, HSD17B6, SDR9C7, DHRS9
Evidence (PubMed): 8884265, 10617778
Next: step 16

16. RLBP1:11cRAL dissociates
Equation: RLBP1:11cRAL -> 11cRAL + RLBP1
Takes place in: cytosol
Interphotoreceptor retinoid-binding protein (RBP3) is the major soluble protein in the interphotoreceptor matrix (IPM) (Liou et al. 1989, Fong & Bridges 1988). It is thought to shuttle 11-cis-retinal (11cRAL) between retinal pigment epithelium (RPE) and photoreceptor outer segments during the visual cycle but the mechanism is poorly understood (Gonzalez-Fernandez & Ghosh 2008). It is assumed cellular retinaldehyde-binding protein (RLBP1) must dissociate from 11cRAL before 11cRAL is transported as RLBP1 is not present in photoreceptor cells.
Evidence (PubMed): 3170584, 2542268
Next: step 17

17. RBP3 transports 11cRAL to rod photoreceptor outer segment
Equation: 11cRAL -> 11cRAL
Takes place in: cytosol
Enzyme or catalyst: RBP3 [extracellular region], retinoid binding
Interphotoreceptor retinoid-binding protein (RBP3) is the major soluble protein in the interphotoreceptor matrix (IPM) (Liou et al. 1989, Fong & Bridges 1988). It is thought to shuttle 11-cis-retinal (11cRAL) between retinal pigment epithelium (RPE) and photoreceptor outer segments during the visual cycle but the mechanism is poorly understood (Gonzalez-Fernandez & Ghosh 2008).
Evidence (PubMed): 17222825, 3170584, 2542268
Next: step 18

18. 11-cis-retinal binds to rhodopsin
Equation: 11cRAL [cytosol] + RHO [photoreceptor disc membrane] -> H2O [cytosol] + 11c-retinyl-RHO [photoreceptor disc membrane]
Human opsin-2 is a G-protein coupled photoreceptor found in the disc membranes of rod outer segments (ROS) (Nathans & Hogness 1984). It is an integral membrane protein and covalently binds the chromophore 11-cis-retinal (11cRAL) to form rhodopsin (RHO). Binding occurs via a protonated Schiff base linkage at Lys-296 (Fan et al. 2002) with Glu-113 at helix 3 serving as the counterion of the protonated Schiff base (Han et al. 1993). The resultant 11-cis-retinyl (11c-retinyl) group attached to lysine is completely embedded within the RHO structure. Opsins found in cone outer segments which bind 11cRAL are described in the cone visual cycle. Unlike other GPCRs in which direct ligand binding activates the receptor, rhodopsin is in an inactive state when bound to 11c-retinyl (which acts as an inverse agonist).
Where:
  11c-retinyl-RHO: with N6-(11-cis)-retinylidene-L-lysine at 296
Evidence (PubMed): 12177057, 6589631, 8105993
Follows, from another pathway: PP2A dephosphorylates p-RHO to RHO (in Inactivation, recovery and regulation of the phototransduction cascade)
Next: step 19

19. Rhodopsin activation
Equation: Photon [extracellular region] + 11c-retinyl-RHO [photoreceptor disc membrane] -> at-retinyl-RHO [photoreceptor disc membrane]
The visual pigment rhodopsin consists of a seven transmembrane helix protein, opsin (RHO), to which an 11-cis-retinal (11cRAL) chromophore is bound as a protonated Schiff base (Hargrave et al. 1983, Nathans & Hogness 1984, Ovchinnikov et al. 1983). The covalent bond between opsin and its 11-cis-retinyl (11c-retinyl) ligand, which is unique among G protein coupled receptors, helps to confer extraordinary stability in darkness (Baylor et al. 1984). 11cRAL is an inverse agonist, that quenches the weak ability of opsin to activate transducin G protein (Gt). Upon photon absorption, the bound 11c-retinyl group isomerizes in a few hundred femtoseconds (Schoenlein et al. 1991) and with a high quantum efficiency of 0.7 (Dartnall 1968) to the bound all-trans-retinyl (at-retinyl) isomer. Then in the next few milliseconds, opsin undergoes a rearrangement in structure that renders it catalytically active (MII aka metarhodopsin II or R*) (Emeis et al. 1982). The isomerisation is a very fast photochemical process (femtoseconds) followed by slower events (Smith 2010).
Mutations in RHO can give rise to autosomal dominant or recessive forms of retinitis pigmentosa or autosomal dominant congenital stationary night blindness (https://sph.uth.edu/retnet/). Retinitis pigmentosa is a progressive form of blindness marked by an initial degeneration of rods, followed by the secondary loss of cones.
Where:
  at-retinyl-RHO: with N6-retinylidene-L-lysine at 296
Evidence (PubMed): 6679757, 20192770, 5315589, 6512705, 6589631, 6342691, 6288450, 1925597
Leads on, in another pathway, to: GRK1,4,7 phosphorylate MII to p-MII (in Inactivation, recovery and regulation of the phototransduction cascade); MII catalyses GDP/GTP exchange on Gt (in Activation of the phototransduction cascade)

20. CYP4V2 omega-hydroxylates DHA to HDoHE
Equation: NADPH [cytosol] + O2 [cytosol] + DHA [endoplasmic reticulum membrane] + H+ [cytosol] -> HDoHE [endoplasmic reticulum membrane] + H2O [cytosol] + NADP+ [cytosol]
Enzyme or catalyst: CYP4V2 [endoplasmic reticulum membrane], oxidoreductase activity, acting on paired donors, with incorporation or reduction of molecular oxygen, NAD(P)H as one donor, and incorporation of one atom of oxygen (EC 1.14.13)
The main physiological function of normal retinal photoreceptor epithelial (RPE) cells is to import polyunsaturated fatty acids (PUFAs) from the bloodstream and to recycle them to maintain lipid homeostasis in photoreceptors. CYP4 enzymes are microsomal fatty acid omega-hydroxylases that function to degrade cellular lipids. CYP4V2 is present in epithelial cells of the retina and cornea, localised to the endoplasmic reticulum membrane and can hydroxylate PUFAs to their respective omega-hydroxylated products. Docosahexaenoic acid (DHA), which is found at high concentrations in the eye, is a C22 PUFA which is hydroxylated to omega-hydroxy-DHA (Nakano et al. 2009, 2012). Defects in CYP4V2 can cause Bietti crystalline corneoretinal dystrophy (BCD; MIM:210370), an ocular disease characterised by retinal degeneration and marginal corneal dystrophy resulting in progressive night blindness and constriction of the visual field. A typical feature is multiple glistening intraretinal crystals scattered over the fundus (Li et al. 2004, Nakano et al. 2012).
Where:
  DHA = (4Z,7Z,10Z,13Z,16Z,19Z)-docosahexaenoate
  HDoHE = (4Z,7Z,10Z,13Z,16Z,19Z)-22-hydroxydocosahexaenoate
Evidence (PubMed): 15042513, 22772592, 19661213

Members (22): ABCA4, CYP4V2, DHRS9, HSD17B1, HSD17B6, LRAT, MYO7A, RBP1, RBP3, RBP4, RDH10, RDH11, RDH12, RDH16, RDH5, RDH8, RHO, RLBP1, RPE65, SDR9C7, STRA6, TTR